MNXR179035: TRANS-RXNAVI-27838.ce

Reaction: PMF (MNXM01) [side 1] + heat (MNXM18308) [side 1] = PMF (MNXM01) [side 2] + heat (MNXM18308) [side 2]
Mass and charge balanced. Transport between compartments.
Compounds:
- PMF (MNXM01; mnx:PMF), H, charge 1, SMILES [H+]
- heat (MNXM18308; metacycM:Heat)

The same reaction in each source database:
- ModelSEED rxn29850 (TRANS-RXNAVI-27838.ce): H+ [outside] + deltaH [outside] = H+ [inside] + deltaH [inside]
